Alternative TGF-Beta-induced responses determined by nuclear pSmad2-binding partners
Quantitative Modeling and Analysis of the Transforming Growth Factor β Signaling Pathway . Seung-Wook Chung, et al. Biophys J. 2009 Mar 4;96(5):1733-1750. PMC2717289, F10

Alternative TGF-β-induced responses determined by nuclear pSmad2-binding partners. Whereas Smad4 forms transcriptional complexes with receptor-phosphorylated Smad2/3 and mediates antiproliferative responses, TIF1γ specifically recognizes receptor-activated Smad2/3 and mediates differentiation of hematopoietic stem/progenitor cells. (Adapted from He et al. ()).

Text mining of the figure suggests these Homo sapiens genes: TGFB1, SMAD2, TGFB2, TGFB3, SMAD4
